Reaction: alpha-D-glucose (MNXM1105027) + 4-hydroxybenzoate (MNXM164) = 4-(beta-D-glucosyloxy)benzoate (MNXM3859) + H2O (WATER)
Mass and charge balanced.

The same reaction in each source database:
- ModelSEED: H2O + 4-(beta-D-Glucosyloxy)benzoate = 4-Hydroxybenzoate + alpha-D-Glucose

Names: 4-(beta-D-glucosyloxy)benzoate glucohydrolase; R09039
EC numbers: 3.2.1.-
Source identifiers: ModelSEED rxn15909
MetaNetX MNXR173633
